EC 3.4.23.16: HIV-1 retropepsin (BRENDA) (part 19 of 19)
Reaction: specific for a P1 residue that is hydrophobic, and P1' variable, but often Pro

Purification:
- cation exchange chromatography, reversed-phase chromatography; Human immunodeficiency virus 1 [Adachi 2009]
- commercial preparation; Human immunodeficiency virus 1 [Waibel 2009]
- high performance liquid chromatography and gel filtration; Human immunodeficiency virus 1 [Gerlits 2017]
- HiTrap Q column chromatography and Superdex G-75 gel filtration; Human immunodeficiency virus 1 [Windsor 2018]
- mutant enzymes Q7K/T26A/L33I/L63IC67A/C95A and Q7K/D29N/L33I/L63IC67A/C95A; Human immunodeficiency virus 1 [Louis 2003]
- purification of wild-type enzyme, mutant enzyme R87K, and the truncated proteins PR-(1-95), PR-(5-99) and PR-(5-95); Human immunodeficiency virus 1 [Ishima 2001]
- recombinant wild-type and mutant enzymes from inclusion bodies after expression in Escherichia coli strain BL21(DE3); Human immunodeficiency virus 1 [Liu 2005]
- recombinant wild-type enzyme, mutant V82A enzyme, and mutant I84V enzyme; Human immunodeficiency virus 1 [Tie 2005]
- refolded recombinant wild-type and mutant enzymes by ammonium sulfate precipitation and gel filtration; Human immunodeficiency virus 1 [Clemente 2004]
- Source 15RPC column chromatography and Superdex 75 gel filtration; Human immunodeficiency virus 1 [Agniswamy 2019]
- wild-type and mutant protein prepared in nitroxide spin-labeled form by total chemical synthesis; Human immunodeficiency virus 1 [Torbeev 2009]

Renaturation:
- determination of folding free-energy surface of a pseudo-wild-type variant, by a combination of equilibrium and kinetic experiments on the urea-induced unfolding/refolding reactions. Data reveal the presence of a fully folded monomeric intermediate that associates to form the native dimeric structure, with the presence of a transient intermediate in the monomer folding reaction. The partially folded and fully folded monomers are only marginally stable with respect to the unfolded state, and the dimerization reaction provides a modest driving force at micromolar concentrations of protein. Mutations can readily shift the equilibrium from the dimeric native state towards weakly folded states that have a lower affinity for inhibitors but that could be induced to bind to their target proteolytic sites. Subsequent secondary mutations may increase the stability of the native dimeric state in these variants and, thereby, optimize the catalytic properties of the resistant human immunodeficiency virus type 1 protease; Human immunodeficiency virus 1 [Noel 2009]
- recombinant wild-type and mutant enzymes from inclusion bodies after expression in Escherichia coli strain BL21(DE3), solubilization by urea and refolding; Human immunodeficiency virus 1 [Liu 2005]
- recombinant wild-type enzyme, mutant V82A enzyme, and mutant I84V enzyme; Human immunodeficiency virus 1 [Tie 2005]
- solubilization by 8 M urea and renaturation by dialysis against 0.05 M sodium phosphate, containing 5 mM EDTA, 0.3 M NaCl, and 1 mM DTT; Human immunodeficiency virus 1 [Clemente 2004]

Application:
- analysis (method for picomolar electrochemical detection of human immunodeficiency virus type-1 protease using ferrocene-pepstatin-modified surfaces studied by cyclic voltammetry and electrochemical impedance spectroscopy. Both gold nanoparticles and thiolated single walled carbon nanotubes/gold nanoparticles electrode materials show enhanced electrochemical responses to increasing concentrations of HIV-1 protease with shifting to higher potentials as well as decrease in the overall signal intensity. The sensing electrode modified with thiolated ingle walled carbon nanotubes/gold nanoparticles shows an estimated detection limit of 0.8 pM); Human immunodeficiency virus 1 [Mahmoud 2008]
- drug development (the enzyme is a target for drug development); Human immunodeficiency virus 1 [Surleraux 2005]
- medicine (HIV-1 protease is the target of some of the most effective antiviral AIDS therapy, as it facilitates viral maturation by cleaving ten asymmetric and nonhomologous sequences in the Gag and Pol polyproteins); Human immunodeficiency virus 1 [Prabu-Jeyabalan 2002]
- medicine (construction of chimeric viruses using patient-derived gag-protease sequences amplified from plasma HIV RNA and inserted into an NL4-3 backbone. The chimeric viruses generated from elite controllers display lower replication capacity than viruses from chronic progressors. Human leukocyte antigen system allele HLA-B*57 is associated with lower replication capacity than other alleles in both elite controllers and chronic progressor groups. Chimeric viruses from allele B*57 elite controllers demonstrate lower replication capacity than viruses from allele B*57 chronic progressors. Cytotoxic T-lymphocyte selection pressure on gag-protease alters virus replication capacity, and HIV-specific cytotoxic T-lymphocytes inducing escape mutations with fitness costs in this region may be important for strict viremia control in elite controllers of HIV); Human immunodeficiency virus 1 [Miura 2009]
- medicine (drugs against protease and reverse transcriptase form the basis for Highly Active Anti-Retroviral Theraphy that has been successful in improving survival rates and quality of life for HIV infected individuals); Human immunodeficiency virus 1 [Beck 2002]
- medicine (insertions at positions 33 and 35 contribute to the viral resistance to most of the tested protease inhibitors. The structural analysis reveals local structural rearrangements in the flap region and in the substrate binding pockets. The enlargement of the HIV proteinase substrate binding site together with impaired flap dynamics could account for the weaker inhibitor binding by the insertion mutants. Amino acid insertions in the vicinity of the binding cleft represent a mechanism of HIV resistance development); Human immunodeficiency virus 1 [Kozisek 2008]
- medicine (isolation of subtype G viruses from patients with diverse amino acid combinations at codons 71, 74, 89 and 90. In isolates displaying 89I/V in combination with A71 or T74, a reversal to subtype G wild-type 89M is observed after growth in the absence of protease inhibitor. The presence of 71T in one isolate and 74S in another allows the persistence of 89I. Mutation 90M confers intermediate but significant degrees of drug resistance to ritonavir and nelfinavir in subtype G viruses. The combination of 71T or 74S, 89I and 90M results in higher levels of resistance to those protease inhibitors. 71T or 74S may stabilize 89I in the protease of subtype G); Human immunodeficiency virus 1 [Gonzalez 2008]
- medicine (the HIV proteases are effective therapeutic targets for treating HIV infection because of the essential role in hydrolysing the viral Gag and Gag-Pol precursor polyprotein during infectious viral particle maturation); Human immunodeficiency virus 1 [Triki 2018]
- medicine (the enzyme is an attractive target for antiviral drugs of HIV-1); Human immunodeficiency virus 1 [Yamazaki 1994]
- medicine (the enzyme is responsible for the processing of gag and gag-pol polyprotein precursors to produce structural proteins and enzymes for the mature virus. Hence it is essential for the maturation and infectivity of the virus and is thus a major target for the development of inhibitor drugs); Human immunodeficiency virus 1 [Hong 1998a]
- pharmacology (mutations in the gag region NC-p1/TFP-p6/p6pol may influence the selection of darunavir resistance mutations. The I437T/V gag mutation that confers resistance to protease inhibitors reduces the selection of such mutations. Virus with L76V in protease or I437T/V in gag may be already resistant to darunavir); Human immunodeficiency virus 1 [Lambert-Niclot 2008]
- pharmacology (the enzyme is a target for drug development active on multidrug-resistant virus); Human immunodeficiency virus 1 [Surleraux 2005]
- pharmacology (the enzyme is a target for specific inhibitor development); Human immunodeficiency virus 1 [Shuman 2004]
- pharmacology (use of suboptimal concentrations of inhibitors atazanavir and lopinavir. Even with high levels of inhibition of viral infectivity, IC90, most of the Gag and Gag-Pol polyproteins are processed, although slight but significant increases in processing intermediates of Gag Are detected. Drug treatments cause a significant increase in the proportion of viruses displaying either immature or aberrant mature morphologies. The aberrant mature particles are characterized by an electron-dense region at the viral periphery and an electron-lucent core structure in the viral center. Drug treatments cause only a slight decrease in overall thermodynamic stability of the viral RNA dimer); Human immunodeficiency virus 1 [Moore 2008]

Names used:
- the enzyme belongs to the peptidase family A2; Human immunodeficiency virus 1 [Dunn 2004]
- CRF01_AE protease; Human immunodeficiency virus 1 [Bandaranayake 2008]
- HIV PR; Human immunodeficiency virus 1 [Newell 2011]
- HIV protease; Human immunodeficiency virus 1 [Palese 2017]
- HIV-1 aspartyl protease; Human immunodeficiency virus 1 [Lentini 2010]
- HIV-1 PR; Human immunodeficiency virus 1 [Clemente 2004, Liu 2006, Kozisek 2008, Lentini 2010, Deng 2011, Ozen 2011, He 2011, Ishima 2010, Laco 2015, Hu 2020, Potempa 2018, Lv 2017, Yu 2015]
- HIV-1 protease; Human immunodeficiency virus 1 [Guo 2005, Clemente 2004, Toth 2006, Hamada 2004, Specker 2006, Tie 2005, Surleraux 2005, Skalova 2006, Tie 2004, Liu 2005, Liu 2006, Shuman 2004, Bagossi 2005, Kovalskyy 2005, Ozer 2006, Kovalevsky 2007, Tyndall 2008, Trylska 2007, Altman 2008a, Ishima 2007, Sayer 2008a, Gohda 2006, Das 2006, Tojo 2010, Clayton 2009]
- HIV-1 protease; further papers [Lee 2010, Bihani 2009, Chang 2010, Genoni 2010, Jochim 2009, Ghosh 2010, Waibel 2009, Lu 2010, Deeb 2010, da Cunha 2009, Hu 2010, Chandra 2009, Torbeev 2009, Li 2009, Muratori 2009, Ghosh 2009, Bonini 2010, Mahalingam 2010, Khedkar 2010, Dirauf 2010, Chen 2010, El Dine 2009, Ramachary 2010, Nalam 2010, Vathipadiekal 2010]
- HIV-1 protease; further papers [Kumar 2010, Castello 2009, Hilton 2010, Adachi 2009, Rhee 2010, Newell 2011, Jones 2010, Gao 2011, Deng 2011, Ali 2010, Ghosh 2011, Ganguly 2011, Ozen 2011, He 2011, Tie 2012, Ishima 2010, Hallengaerd 2011, Agniswamy 2019, Windsor 2018, Palese 2017, Laco 2015, Manning 2016, Cong 2018, Hu 2020, Gerlits 2017]
- HIV-1 protease; further papers [Potempa 2018, Lv 2017, Olajuyigbe 2016, De Gassart 2016, Deshmukh 2017, Yu 2015]
- HIV-1 protease (pentamutated protease: subtype B PMPR, K55C, D25N); Human immunodeficiency virus 1 [Blackburn 2009]
- HIV-1 proteinase; Human immunodeficiency virus 1 [Dunn 2004, Lee 2008a]
- HIV-1PR; Human immunodeficiency virus 1 [Blackburn 2009]
- HIV-2 protease; Human immunodeficiency virus 1 [Triki 2018]
- HIVPR; Human immunodeficiency virus 1 [Tyndall 2008]
- human immunodeficiency virus 1 protease; Human immunodeficiency virus 1 [Hu 2020]
- human immunodeficiency virus 1 retropepsin; Human immunodeficiency virus 1 [Dunn 2004]
- human immunodeficiency virus protease; Human immunodeficiency virus 1 [Agniswamy 2019]
- human immunodeficiency virus type I protease; Human immunodeficiency virus 1 [Li 2009, Muratori 2009]
- PR; Human immunodeficiency virus 1 [Toth 2006, Tie 2005]
- PR1; Human immunodeficiency virus 1 [Tie 2012, Cong 2018]
- PR2; Human immunodeficiency virus 1 [Triki 2018]

References:
[Yamazaki 1994] Yamazaki, T.; Nicholson, L.K.; Torchia, D.A.; Wingfield, P.; Stahl, S.J.; Kaufman, J.D.; Eyerman, C.J.; Hodge, C.N.; Lam, P.Y.S.; Ru, Y.; Jadhav, P.K.; Chang, C.H.; Weber, P.C. NMR and X-Ray evidence that the HIV protease catalytic aspartyl groups have an essential role in the complex formed by the protease and a non-peptide cyclic urea-based inhibitor (1994), J. Am. Chem. Soc., 116, 10791-10792.
[Beck 2002] Beck, Z.Q.; Morris, G.M.; Elder, J.H. Defining HIV-1 protease substrate selectivity (2002), Curr. Drug Targets Infect. Disord., 2, 37-50.
[Hong 1998a] Hong, L.; Zhang, C.; Hartsuck, J.A.; Foundling, S.; Tang, J. X-ray crystallographic studies of the structure-function relationships of HIV-1 protease (1998), Adv. Exp. Med. Biol., 436, 59-63.
[Prabu-Jeyabalan 2002] Prabu-Jeyabalan, M.; Nalivaika, E.; Schiffer, C.A. Substrate shape determines specificity of recognition for HIV-1 protease: analysis of crystal structures of six substrate complexes (2002), Structure, 10, 369-381.
[Ishima 2001] Ishima, R.; Ghirlando, R.; Tozser, J.; Gronenborn, A.M.; Torchia, D.A.; Louis, J.M. Folded monomer of HIV-1 protease (2001), J. Biol. Chem., 276, 49110-49116.
[Louis 2003] Louis, J.M.; Ishima, R.; Nesheiwat, I.; Pannell, L.K.; Lynch, S.M.; Torchia, D.A.; Gronenborn, A.M. Revisiting monomeric HIV-1 protease. Characterization and redesign for improved properties (2003), J. Biol. Chem., 278, 6085-6092.
[Guo 2005] Guo, F.; Gabor, J.; Cen, S.; Hu, K.; Mouland, A.J.; Kleiman, L. Inhibition of cellular HIV-1 protease activity by lysyl-tRNA synthetase (2005), J. Biol. Chem., 280, 26018-26023.
[Clemente 2004] Clemente, J.C.; Moose, R.E.; Hemrajani, R.; Whitford, L.R.; Govindasamy, L.; Reutzel, R.; McKenna, R.; Agbandje-McKenna, M.; Goodenow, M.M.; Dunn, B.M. Comparing the accumulation of active- and nonactive-site mutations in the HIV-1 protease (2004), Biochemistry, 43, 12141-12151.
[Toth 2006] Toth, G.; Borics, A. Closing of the flaps of HIV-1 protease induced by substrate binding: a model of a flap closing mechanism in retroviral aspartic proteases (2006), Biochemistry, 45, 6606-6614.
[Hamada 2004] Hamada, Y.; Matsumoto, H.; Yamaguchi, S.; Kimura, T.; Hayashi, Y.; Kiso, Y. Water-soluble prodrugs of dipeptide HIV protease inhibitors based on O-> N intramolecular acyl migration: Design, synthesis and kinetic study (2004), Bioorg. Med. Chem., 12, 159-170.
[Specker 2006] Specker, E.; Boettcher, J.; Brass, S.; Heine, A.; Lilie, H.; Schoop, A.; Mueller, G.; Griebenow, N.; Klebe, G. Unexpected novel binding mode of pyrrolidine-based aspartyl protease inhibitors: design, synthesis and crystal structure in complex with HIV protease (2006), ChemMedChem, 1, 106-117.
[Tie 2005] Tie, Y.; Boross, P.I.; Wang, Y.F.; Gaddis, L.; Liu, F.; Chen, X.; Tozser, J.; Harrison, R.W.; Weber, I.T. Molecular basis for substrate recognition and drug resistance from 1.1 to 1.6 angstroms resolution crystal structures of HIV-1 protease mutants with substrate analogs (2005), FEBS J., 272, 5265-5277.
[Dunn 2004] Dunn, B.M. Human immunodeficiency virus 2 retropepsin (2004), Handbook of Proteolytic Enzymes (Barrett, A. J. ; Rowlings, N. D. ; Woessner, J. F. , eds. ), 1, 154-157.
[Surleraux 2005] Surleraux, D.L.; de Kock, H.A.; Verschueren, W.G.; Pille, G.M.; Maes, L.J.; Peeters, A.; Vendeville, S.; De Meyer, S.; Azijn, H.; Pauwels, R.; de Bethune, M.P.; King, N.M.; Prabu-Jeyabalan, M.; Schiffer, C.A.; Wigerinck, P.B. Design of HIV-1 protease inhibitors active on multidrug-resistant virus (2005), J. Med. Chem., 48, 1965-1973.
[Skalova 2006] Skalova, T.; Dohnalek, J.; Duskova, J.; Petrokova, H.; Hradilek, M.; Soucek, M.; Konvalinka, J.; Hasek, J. HIV-1 protease mutations and inhibitor modifications monitored on a series of complexes. Structural basis for the effect of the A71V mutation on the active site (2006), J. Med. Chem., 49, 5777-5784.
[Tie 2004] Tie, Y.; Boross, P.I.; Wang, Y.F.; Gaddis, L.; Hussain, A.K.; Leshchenko, S.; Ghosh, A.K.; Louis, J.M.; Harrison, R.W.; Weber, I.T. High resolution crystal structures of HIV-1 protease with a potent non-peptide inhibitor (UIC-94017) active against multi-drug-resistant clinical strains (2004), J. Mol. Biol., 338, 341-352.
[Liu 2005] Liu, F.; Boross, P.I.; Wang, Y.F.; Tozser, J.; Louis, J.M.; Harrison, R.W.; Weber, I.T. Kinetic, stability, and structural changes in high-resolution crystal structures of HIV-1 protease with drug-resistant mutations L24I, I50V, and G73S (2005), J. Mol. Biol., 354, 789-800.
[Liu 2006] Liu, F.; Kovalevsky, A.Y.; Louis, J.M.; Boross, P.I.; Wang, Y.F.; Harrison, R.W.; Weber, I.T. Mechanism of drug resistance revealed by the crystal structure of the unliganded HIV-1 protease with F53L mutation (2006), J. Mol. Biol., 358, 1191-1199.
[Shuman 2004] Shuman, C.F.; Haemaelaeinen, M.D.; Danielson, U.H. Kinetic and thermodynamic characterization of HIV-1 protease inhibitors (2004), J. Mol. Recognit., 17, 106-119.
[Bagossi 2005] Bagossi, P.; Sperka, T.; Feher, A.; Kadas, J.; Zahuczky, G.; Miklossy, G.; Boross, P.; Toezser, J. Amino acid preferences for a critical substrate binding subsite of retroviral proteases in type 1 cleavage sites (2005), J. Virol., 79, 4213-4218.
[Kovalskyy 2005] Kovalskyy, D.; Dubyna, V.; Mark, A.E.; Kornelyuk, A. A molecular dynamics study of the structural stability of HIV-1 protease under physiological conditions: the role of Na+ ions in stabilizing the active site (2005), Proteins, 58, 450-458.
[Ozer 2006] Ozer, N.; Haliloglu, T.; Schiffer, C.A. Substrate specificity in HIV-1 protease by a biased sequence search method (2006), Proteins, 64, 444-456.
[Kovalevsky 2007] Kovalevsky, A.Y.; Chumanevich, A.A.; Liu, F.; Louis, J.M.; Weber, I.T. Caught in the act: the 1.5 A resolution crystal structures of the HIV-1 protease and the I54V mutant reveal a tetrahedral reaction intermediate (2007), Biochemistry, 46, 14854-14864.
[Tyndall 2008] Tyndall, J.D.; Pattenden, L.K.; Reid, R.C.; Hu, S.H.; Alewood, D.; Alewood, P.F.; Walsh, T.; Fairlie, D.P.; Martin, J.L. Crystal structures of highly constrained substrate and hydrolysis products bound to HIV-1 protease. Implications for the catalytic mechanism (2008), Biochemistry, 47, 3736-3744.
[Trylska 2007] Trylska, J.; Tozzini, V.; Chang, C.E.; McCammon, J.A. HIV-1 protease substrate binding and product release pathways explored with coarse-grained molecular dynamics (2007), Biophys. J., 92, 4179-4187.
[Altman 2008a] Altman, M.D.; Ali, A.; Kumar Reddy, G.S.; Nalam, M.N.; Anjum, S.G.; Cao, H.; Chellappan, S.; Kairys, V.; Fernandes, M.X.; Gilson, M.K.; Schiffer, C.A.; Rana, T.M.; Tidor, B. HIV-1 protease inhibitors from inverse design in the substrate envelope exhibit subnanomolar binding to drug-resistant variants (2008), J. Am. Chem. Soc., 130, 6099-6113.
[Ishima 2007] Ishima, R.; Torchia, D.A.; Louis, J.M. Mutational and structural studies aimed at characterizing the monomer of HIV-1 protease and its precursor (2007), J. Biol. Chem., 282, 17190-17199.
[Sayer 2008a] Sayer, J.M.; Liu, F.; Ishima, R.; Weber, I.T.; Louis, J.M. Effect of the active-site D25N mutation on the structure, stability and ligand binding of the mature HIV-1 protease (2008), J. Biol. Chem., 283, 13459-13470.
[Gohda 2006] Gohda, K. A quantitative structure-activity relationship study for structurally diverse HIV-1 protease inhibitors: Contribution of conformational flexibility to inhibitory activity (2006), J. Enzyme Inhib. Med. Chem., 21, 609-615.
[Kozisek 2008] Kozisek, M.; Saskova, K.G.; Rezacova, P.; Brynda, J.; van Maarseveen, N.M.; De Jong, D.; Boucher, C.A.; Kagan, R.M.; Nijhuis, M.; Konvalinka, J. Ninety-nine is not enough: molecular characterization of inhibitor resistant HIV-1 protease mutants with insertions in the flap region (2008), J. Virol., 82, 5869-5878.
[Das 2006] Das, A.; Prashar, V.; Mahale, S.; Serre, L.; Ferrer, J.L.; Hosur, M.V. Crystal structure of HIV-1 protease in situ product complex and observation of a low-barrier hydrogen bond between catalytic aspartates (2006), Proc. Natl. Acad. Sci. USA, 103, 18464-18469.
[Lee 2008a] Lee, J.S.; Hattori, M.; Kim, J. Inhibition of HIV-1 protease and RNase H of HIV-1 reverse transcriptase activities by long chain phenols from the sarcotestas of Ginkgo biloba (2008), Planta Med., 74, 532-534.
[Mahmoud 2008] Mahmoud, K.A.; Hrapovic, S.; Luong, J.H. Picomolar detection of protease using peptide/single walled carbon nanotube/gold nanoparticle-modified electrode (2008), ACS Nano, 2, 1051-1057.
[Gonzalez 2008] Gonzalez, L.M.; Santos, A.F.; Abecasis, A.B.; Van Laethem, K.; Soares, E.A.; Deforche, K.; Tanuri, A.; Camacho, R.; Vandamme, A.M.; Soares, M.A. Impact of HIV-1 protease mutations A71V/T and T74S on M89I/V-mediated protease inhibitor resistance in subtype G isolates (2008), J. Antimicrob. Chemother., 61, 1201-1204.
[Lambert-Niclot 2008] Lambert-Niclot, S.; Flandre, P.; Malet, I.; Canestri, A.; Soulie, C.; Tubiana, R.; Brunet, C.; Wirden, M.; Katlama, C.; Calvez, V.; Marcelin, A.G. Impact of gag mutations on selection of darunavir resistance mutations in HIV-1 protease (2008), J. Antimicrob. Chemother., 62, 905-908.
[Noel 2009] Noel, A.F.; Bilsel, O.; Kundu, A.; Wu, Y.; Zitzewitz, J.A.; Matthews, C.R. The folding free-energy surface of HIV-1 protease: insights into the thermodynamic basis for resistance to inhibitors (2009), J. Mol. Biol., 387, 1002-1016.
[Bandaranayake 2008] Bandaranayake, R.M.; Prabu-Jeyabalan, M.; Kakizawa, J.; Sugiura, W.; Schiffer, C.A. Structural analysis of human immunodeficiency virus type 1 CRF01_AE protease in complex with the substrate p1-p6 (2008), J. Virol., 82, 6762-6766.
[Miura 2009] Miura, T.; Brockman, M.A.; Brumme, Z.L.; Brumme, C.J.; Pereyra, F.; Trocha, A.; Block, B.L.; Schneidewind, A.; Allen, T.M.; Heckerman, D.; Walker, B.D. HLA-associated alterations in replication capacity of chimeric NL4-3 viruses carrying gag-protease from elite controllers of human immunodeficiency virus type 1 (2009), J. Virol., 83, 140-149.
[Moore 2008] Moore, M.D.; Fu, W.; Soheilian, F.; Nagashima, K.; Ptak, R.G.; Pathak, V.K.; Hu, W.S. Suboptimal inhibition of protease activity in human immunodeficiency virus type 1: effects on virion morphogenesis and RNA maturation (2008), Virology, 379, 152-160.
[Tojo 2010] Tojo, Y.; Koh, Y.; Amano, M.; Aoki, M.; Das, D.; Ghosh, A.K.; Mitsuya, H. Novel Protease Inhibitors (PIs) Containing Macrocyclic Components and 3(R),3a(S),6a(R)-bis-Tetrahydrofuranylurethane (bis-THF) That Are Potent Against Multi-PI-Resistant HIV-1 Variants In Vitro (2010), Antimicrob. Agents Chemother., 54, 3460-3470.
[Clayton 2009] Clayton, R.; Ohagen, A.; Nicol, F.; Del Vecchio, A.M.; Jonckers, T.H.; Goethals, O.; Van Loock, M.; Michiels, L.; Grigsby, J.; Xu, Z.; Zhang, Y.P.; Gutshall, L.L.; Cunningham, M.; Jiang, H.; Bola, S.; Sarisky, R.T.; Hertogs, K. Sustained and specific in vitro inhibition of HIV-1 replication by a protease inhibitor encapsulated in gp120-targeted liposomes (2009), Antiviral Res., 84, 142-149.
[Lee 2010] Lee, J.; Huh, M.S.; Kim, Y.C.; Hattori, M.; Otake, T. Lignan, sesquilignans and dilignans, novel HIV-1 protease and cytopathic effect inhibitors purified from the rhizomes of Saururus chinensis (2010), Antiviral Res., 85, 425-428.
[Bihani 2009] Bihani, S.C.; Das, A.; Prashar, V.; Ferrer, J.L.; Hosur, M.V. Resistance mechanism revealed by crystal structures of unliganded nelfinavir-resistant HIV-1 protease non-active site mutants N88D and N88S (2009), Biochem. Biophys. Res. Commun., 389, 295-300.
[Chang 2010] Chang, M.W.; Giffin, M.J.; Muller, R.; Savage, J.; Lin, Y.C.; Hong, S.; Jin, W.; Whitby, L.R.; Elder, J.H.; Boger, D.L.; Torbett, B.E. Identification of broad-based HIV-1 protease inhibitors from combinatorial libraries (2010), Biochem. J., 429, 527-532.
[Blackburn 2009] Blackburn, M.E.; Veloro, A.M.; Fanucci, G.E. Monitoring inhibitor-induced conformational population shifts in HIV-1 protease by pulsed EPR spectroscopy (2009), Biochemistry, 48, 8765-8767.
[Genoni 2010] Genoni, A.; Morra, G.; Merz, K.M.; Colombo, G. Computational study of the resistance shown by the subtype B/HIV-1 protease to currently known inhibitors (2010), Biochemistry, 49, 4283-4295.
[Jochim 2009] Jochim, A.L.; Miller, S.E.; Angelo, N.G.; Arora, P.S. Evaluation of triazolamers as active site inhibitors of HIV-1 protease (2009), Bioorg. Med. Chem. Lett., 19, 6023-6026.
[Ghosh 2010] Ghosh, A.K.; Gemma, S.; Simoni, E.; Baldridge, A.; Walters, D.E.; Ide, K.; Tojo, Y.; Koh, Y.; Amano, M.; Mitsuya, H. Synthesis and biological evaluation of novel allophenylnorstatine-based HIV-1 protease inhibitors incorporating high affinity P2-ligands (2010), Bioorg. Med. Chem. Lett., 20, 1241-1246.
[Waibel 2009] Waibel, M.; Pitrat, D.; Hasserodt, J. On the inhibition of HIV-1 protease by hydrazino-ureas displaying the N-->C=O interaction (2009), Bioorg. Med. Chem., 17, 3671-3679.
[Lu 2010] Lu, D.; Sham, Y.Y.; Vince, R. Design, asymmetric synthesis, and evaluation of pseudosymmetric sulfoximine inhibitors against HIV-1 protease (2010), Bioorg. Med. Chem., 18, 2037-2048.
[Deeb 2010] Deeb, O.; Goodarzi, M. Exploring QSARs for inhibitory activity of non-peptide HIV-1 protease inhibitors by GA-PLS and GA-SVM (2010), Chem. Biol. Drug Des., 75, 506-514.
[da Cunha 2009] da Cunha, E.F.; Sippl, W.; de Castro Ramalho, T.; Ceva Antunes, O.A.; de Alencastro, R.B.; Albuquerque, M.G. 3D-QSAR CoMFA/CoMSIA models based on theoretical active conformers of HOE/BAY-793 analogs derived from HIV-1 protease inhibitor complexes (2009), Eur. J. Med. Chem., 44, 4344-4352.
[Hu 2010] Hu, G.D.; Zhu, T.; Zhang, S.L.; Wang, D.; Zhang, Q.G. Some insights into mechanism for binding and drug resistance of wild type and I50V V82A and I84V mutations in HIV-1 protease with GRL-98065 inhibitor from molecular dynamic simulations (2010), Eur. J. Med. Chem., 45, 227-235.
[Chandra 2009] Chandra, S.; Mondal, D.; Agrawal, K.C. HIV-1 protease inhibitor induced oxidative stress suppresses glucose stimulated insulin release: protection with thymoquinone (2009), Exp. Biol. Med. (Maywood), 234, 442-453.
[Torbeev 2009] Torbeev, V.Y.; Raghuraman, H.; Mandal, K.; Senapati, S.; Perozo, E.; Kent, S.B. Dynamics of "flap" structures in three HIV-1 protease/inhibitor complexes probed by total chemical synthesis and pulse-EPR spectroscopy (2009), J. Am. Chem. Soc., 131, 884-885.
[Li 2009] Li, D.; Liu, M.S.; Ji, B.; Hwang, K.; Huang, Y. Coarse-grained molecular dynamics of ligands binding into protein: The case of HIV-1 protease inhibitors (2009), J. Chem. Phys., 130, 215102.
[Muratori 2009] Muratori, C.; Ruggiero, E.; Sistigu, A.; Bona, R.; Federico, M. Human immunodeficiency virus type 1 (HIV-1) protease inhibitors block cell-to-cell HIV-1 endocytosis in dendritic cells (2009), J. Gen. Virol., 90, 2777-2787.
[Ghosh 2009] Ghosh, A.K.; Leshchenko-Yashchuk, S.; Anderson, D.D.; Baldridge, A.; Noetzel, M.; Miller, H.B.; Tie, Y.; Wang, Y.F.; Koh, Y.; Weber, I.T.; Mitsuya, H. Design of HIV-1 protease inhibitors with pyrrolidinones and oxazolidinones as novel P1-ligands to enhance backbone-binding interactions with protease: synthesis, biological evaluation, and protein-ligand X-ray studies (2009), J. Med. Chem., 52, 3902-3914.
[Bonini 2010] Bonini, C.; Chiummiento, L.; De Bonis, M.; Di Blasio, N.; Funicello, M.; Lupattelli, P.; Pandolfo, R.; Tramutola, F.; Berti, F. Synthesis of new thienyl ring containing HIV-1 protease inhibitors: promising preliminary pharmacological evaluation against recombinant HIV-1 proteases (2010), J. Med. Chem., 53, 1451-1457.
[Mahalingam 2010] Mahalingam, A.K.; Axelsson, L.; Ekegren, J.K.; Wannberg, J.; Kihlstroem, J.; Unge, T.; Wallberg, H.; Samuelsson, B.; Larhed, M.; Hallberg, A. HIV-1 protease inhibitors with a transition-state mimic comprising a tertiary alcohol: improved antiviral activity in cells (2010), J. Med. Chem., 53, 607-615.
[Khedkar 2010] Khedkar, V.M.; Ambre, P.K.; Verma, J.; Shaikh, M.S.; Pissurlenkar, R.R.; Coutinho, E.C. Molecular docking and 3D-QSAR studies of HIV-1 protease inhibitors (2010), J. Mol. Model., 16, 1251-1268.
[Dirauf 2010] Dirauf, P.; Meiselbach, H.; Sticht, H. Effects of the V82A and I54V mutations on the dynamics and ligand binding properties of HIV-1 protease (2010), J. Mol. Model., 16, 1577-1583.
[Chen 2010] Chen, J.; Zhang, S.; Liu, X.; Zhang, Q. Insights into drug resistance of mutations D30N and I50V to HIV-1 protease inhibitor TMC-114: free energy calculation and molecular dynamic simulation (2010), J. Mol. Model., 16, 459-468.
[El Dine 2009] El Dine, R.S.; El Halawany, A.M.; Ma, C.M.; Hattori, M. Inhibition of the dimerization and active site of HIV-1 protease by secondary metabolites from the Vietnamese mushroom Ganoderma colossum (2009), J. Nat. Prod., 72, 2019-2023.
[Ramachary 2010] Ramachary, D.B.; Vijayendar Reddy, Y. A general approach to chiral building blocks via direct amino acid-catalyzed cascade three-component reductive alkylations: formal total synthesis of HIV-1 protease inhibitors, antibiotic agglomerins, brefeldin A, and (R)-gamma-hexanolide (2010), J. Org. Chem., 75, 74-85.
[Nalam 2010] Nalam, M.N.; Ali, A.; Altman, M.D.; Reddy, G.S.; Chellappan, S.; Kairys, V.; Ozen, A.; Cao, H.; Gilson, M.K.; Tidor, B.; Rana, T.M.; Schiffer, C.A. Evaluating the substrate-envelope hypothesis: structural analysis of novel HIV-1 protease inhibitors designed to be robust against drug resistance (2010), J. Virol., 84, 5368-5378.
[Vathipadiekal 2010] Vathipadiekal, V.; Umasankar, P.K.; Patole, M.S.; Rao, M. Molecular cloning, over expression, and activity studies of a peptidic HIV-1 protease inhibitor: designed synthetic gene to functional recombinant peptide (2010), Peptides, 31, 16-21.
[Kumar 2010] Kumar, P.; Lodge, R.; Trudel, N.; Ouellet, M.; Ouellette, M.; Tremblay, M.J. Nelfinavir, an HIV-1 protease inhibitor, induces oxidative stress-mediated, caspase-independent apoptosis in Leishmania amastigotes (2010), PLoS Negl. Trop. Dis., 4, e642.
[Castello 2009] Castello, A.; Franco, D.; Moral-Lopez, P.; Berlanga, J.J.; Alvarez, E.; Wimmer, E.; Carrasco, L. HIV- 1 protease inhibits Cap- and poly(A)-dependent translation upon eIF4GI and PABP cleavage (2009), PLoS ONE, 4, e7997.
[Hilton 2010] Hilton, B.J.; Wolkowicz, R. An Assay to Monitor HIV-1 Protease Activity for the Identification of Novel Inhibitors in T-Cells (2010), PLoS ONE, 5, e10940.
[Adachi 2009] Adachi, M.; Ohhara, T.; Kurihara, K.; Tamada, T.; Honjo, E.; Okazaki, N.; Arai, S.; Shoyama, Y.; Kimura, K.; Matsumura, H.; Sugiyama, S.; Adachi, H.; Takano, K.; Mori, Y.; Hidaka, K.; Kimura, T.; Hayashi, Y.; Kiso, Y.; Kuroki, R. Structure of HIV-1 protease in complex with potent inhibitor KNI-272 determined by high-resolution X-ray and neutron crystallography (2009), Proc. Natl. Acad. Sci. USA, 106, 4641-4646.
[Rhee 2010] Rhee, S.Y.; Taylor, J.; Fessel, W.J.; Kaufman, D.; Towner, W.; Troia, P.; Ruane, P.; Hellinger, J.; Shirvani, V.; Zolopa, A.; Shafer, R.W. HIV-1 protease mutations and protease inhibitor cross-resistance (2010), Antimicrob. Agents Chemother., 54, 4253-4261.
[Lentini 2010] Lentini, A.; Tabolacci, C.; Melino, S.; Provenzano, B.; Beninati, S. Post-translational modification of glutamine and lysine residues of HIV-1 aspartyl protease by transglutaminase increases its catalytic activity (2010), Biochem. Biophys. Res. Commun., 393, 546-550.
[Newell 2011] Newell, N.E. Cascade detection for the extraction of localized sequence features; specificity results for HIV-1 protease and structure-function results for the Schellman loop (2011), Bioinformatics, 27, 3415-3422.
[Jones 2010] Jones, K.L.; Holloway, M.K.; Su, H.P.; Carroll, S.S.; Burlein, C.; Touch, S.; DiStefano, D.J.; Sanchez, R.I.; Williams, T.M.; Vacca, J.P.; Coburn, C.A. Epsilon substituted lysinol derivatives as HIV-1 protease inhibitors (2010), Bioorg. Med. Chem. Lett., 20, 4065-4068.
[Gao 2011] Gao, B.L.; Zhang, C.M.; Yin, Y.Z.; Tang, L.Q.; Liu, Z.P. Design and synthesis of potent HIV-1 protease inhibitors incorporating hydroxyprolinamides as novel P2 ligands (2011), Bioorg. Med. Chem. Lett., 21, 3730-3733.
[Deng 2011] Deng, N.J.; Zheng, W.; Gallicchio, E.; Levy, R.M. Insights into the dynamics of HIV-1 protease: a kinetic network model constructed from atomistic simulations (2011), J. Am. Chem. Soc., 133, 9387-9394.
[Ali 2010] Ali, A.; Reddy, G.S.; Nalam, M.N.; Anjum, S.G.; Cao, H.; Schiffer, C.A.; Rana, T.M. Structure-based design, synthesis, and structure-activity relationship studies of HIV-1 protease inhibitors incorporating phenyloxazolidinones (2010), J. Med. Chem., 53, 7699-7708.
[Ghosh 2011] Ghosh, A.K.; Chapsal, B.D.; Baldridge, A.; Steffey, M.P.; Walters, D.E.; Koh, Y.; Amano, M.; Mitsuya, H. Design and synthesis of potent HIV-1 protease inhibitors incorporating hexahydrofuropyranol-derived high affinity P2 ligands: structure-activity studies and biological evaluation (2011), J. Med. Chem., 54, 622-634.
[Ganguly 2011] Ganguly, A.K.; Alluri, S.S.; Caroccia, D.; Biswas, D.; Wang, C.H.; Kang, E.; Zhang, Y.; McPhail, A.T.; Carroll, S.S.; Burlein, C.; Munshi, V.; Orth, P.; Strickland, C. Design, synthesis, and X-ray crystallographic analysis of a novel class of HIV-1 protease inhibitors (2011), J. Med. Chem., 54, 7176-7183.
[Ozen 2011] Ozen, A.; Haliloglu, T.; Schiffer, C.A. Dynamics of preferential substrate recognition in HIV-1 protease: redefining the substrate envelope (2011), J. Mol. Biol., 410, 726-744.
[He 2011] He, M.; Yang, N.; Sun, C.; Yao, X.; Yang, M. Modification and biological evaluation of novel 4-hydroxy-pyrone derivatives as non-peptidic HIV-1 protease inhibitors (2011), Med. Chem. Res., 20, 200-209.
[Tie 2012] Tie, Y.; Wang, Y.F.; Boross, P.I.; Chiu, T.Y.; Ghosh, A.K.; Tozser, J.; Louis, J.M.; Harrison, R.W.; Weber, I.T. Critical differences in HIV-1 and HIV-2 protease specificity for clinical inhibitors (2012), Protein Sci., 21, 339-350.
[Ishima 2010] Ishima, R.; Gong, Q.; Tie, Y.; Weber, I.; Louis, J. Highly conserved glycine 86 and arginine 87 residues contribute differently to the structure and activity of the mature HIV-1 protease (2010), Proteins, 78, 1015-1025.
[Hallengaerd 2011] Hallengaerd, D.; Haller, B.K.; Petersson, S.; Boberg, A.; Maltais, A.K.; Isaguliants, M.; Wahren, B.; Brave, A. Increased expression and immunogenicity of HIV-1 protease following inactivation of the enzymatic activity (2011), Vaccine, 29, 839-848.
[Agniswamy 2019] Agniswamy, J.; Kneller, D.W.; Brothers, R.; Wang, Y.F.; Harrison, R.W.; Weber, I.T. Highly drug-resistant HIV-1 protease mutant PRS17 shows enhanced binding to substrate analogues (2019), ACS Omega, 4, 8707-8719 .
[Windsor 2018] Windsor, I.W.; Raines, R.T. A substrate selected by phage display exhibits enhanced side-chain hydrogen bonding to HIV-1 protease (2018), Acta Crystallogr. Sect. D, 74, 690-694 .
[Palese 2017] Palese, L.L. Conformations of the HIV-1 protease A crystal structure data set analysis (2017), Biochim. Biophys. Acta, 1865, 1416-1422 .
[Laco 2015] Laco, G.S. HIV-1 protease substrate-groove Role in substrate recognition and inhibitor resistance (2015), Biochimie, 118, 90-103 .
[Manning 2016] Manning, T.; Walsh, P. The importance of physicochemical characteristics and nonlinear classifiers in determining HIV-1 protease specificity (2016), Bioengineered, 7, 65-78 .
[Cong 2018] Cong, Y.; Li, Y.; Jin, K.; Zhong, S.; Zhang, J.Z.H.; Li, H.; Duan, L. Exploring the reasons for decrease in binding affinity of HIV-2 against HIV-1 protease complex using interaction entropy under polarized force field (2018), Front. Chem., 6, 380 .
[Hu 2020] Hu, L.; Hu, P.; Yuan, X.; Luo, X.; You, Z.H. Incorporating the coevolving information of substrates in predicting HIV-1 protease cleavage sites (2020), IEEE/ACM Trans. Comput. Biol. Bioinform., 17, 2017-2028.
[Gerlits 2017] Gerlits, O.; Keen, D.A.; Blakeley, M.P.; Louis, J.M.; Weber, I.T.; Kovalevsky, A. Room temperature neutron crystallography of drug resistant HIV-1 protease uncovers limitations of X-ray structural analysis at 100 K (2017), J. Med. Chem., 60, 2018-2025 .
[Potempa 2018] Potempa, M.; Lee, S.K.; Kurt Yilmaz, N.; Nalivaika, E.A.; Rogers, A.; Spielvogel, E.; Carter, C.W.; Schiffer, C.A.; Swanstrom, R. HIV-1 protease uses bi-specific S2/S2 subsites to optimize cleavage of two classes of target sites (2018), J. Mol. Biol., 430, 5182-5195 .
[Lv 2017] Lv, Y.; Li, J.; Fang, J.; Jiao, X.; Yan, L.; Shan, B. Systematic profiling of substrate binding response to multidrug-resistant mutations in HIV-1 protease Implication for combating drug resistance (2017), J. Mol. Graph. Model., 74, 83-88 .
[Olajuyigbe 2016] Olajuyigbe, F.M.; Demitri, N.; De Zorzi, R.; Geremia, S. Developing HIV-1 protease inhibitors through stereospecific reactions in protein crystals (2016), Molecules, 21, 1458 .
[De Gassart 2016] De Gassart, A.; Bujisic, B.; Zaffalon, L.; Decosterd, L.A.; Di Micco, A.; Frera, G.; Tallant, R.; Martinon, F. An inhibitor of HIV-1 protease modulates constitutive eIF2alpha dephosphorylation to trigger a specific integrated stress response (2016), Proc. Natl. Acad. Sci. USA, 113, E117-E126 .
[Deshmukh 2017] Deshmukh, L.; Tugarinov, V.; Louis, J.M.; Clore, G.M. Binding kinetics and substrate selectivity in HIV-1 protease-Gag interactions probed at atomic resolution by chemical exchange NMR (2017), Proc. Natl. Acad. Sci. USA, 114, E9855-E9862 .
[Yu 2015] Yu, Y.; Wang, J.; Shao, Q.; Shi, J.; Zhu, W. Effects of drug-resistant mutations on the dynamic properties of HIV-1 protease and inhibition by amprenavir and darunavir (2015), Sci. Rep., 5, 10517 .
[Triki 2018] Triki, D.; Billot, T.; Visseaux, B.; Descamps, D.; Flatters, D.; Camproux, A.C.; Regad, L. Exploration of the effect of sequence variations located inside the binding pocket of HIV-1 and HIV-2 proteases (2018), Sci. Rep., 8, 5789 .